Reaction: calcitroate + 2 oxidized [adrenodoxin] + H2O = 2 reduced [adrenodoxin] + (1S)-1-hydroxy-23-oxo-24,25,26,27-tetranorcalciol + O2
Not balanced or not checked.

The same reaction in each source database:
- Rhea: (1S)-1-hydroxy-23-oxo-24,25,26,27-tetranorcalciol + 2 reduced [adrenodoxin] + O2 + H(+) = calcitroate + 2 oxidized [adrenodoxin] + H2O

Names: vitamin D3 24-hydroxylase
EC numbers: 1.14.15.16 (vitamin D3 24-hydroxylase)
Source identifiers: Rhea 24988
MetaNetX MNXR166386
